# beta-cryptoxanthin,reduced ferredoxin [iron-sulfur] cluster:oxygen 3-oxidoreductase
KEGG reaction R07559

[Equation]
beta-Cryptoxanthin + 2 Reduced ferredoxin + H+ + Oxygen <=> Zeaxanthin + 2 Oxidized ferredoxin + H2O

[Compounds]
* H2O (C00001, H2O)
* Oxygen (C00007, O2)
* H+ (C00080, H)
* Reduced ferredoxin (C00138)
* Oxidized ferredoxin (C00139)
* Zeaxanthin (C06098, C40H56O2)
* beta-Cryptoxanthin (C08591, C40H56O)

[Substrate-product pairs]
* Zeaxanthin / beta-Cryptoxanthin (RC00478)

[Pathways]
* Carotenoid biosynthesis (map00906)
* Metabolic pathways (map01100)
* Biosynthesis of secondary metabolites (map01110)

[Modules]
* Zeaxanthin biosynthesis, lycopene => beta-carotene => zeaxanthin (M01045)

[Enzymes]
* beta-carotene 3-hydroxylase (EC 1.14.15.24)
* (EC 1.14.13.-)
* (EC 1.14.-.-)

[Orthologs]
* beta-carotene hydroxylase (crtR, K02294)
* beta-carotene 3-hydroxylase (crtZ, K15746): Arabidopsis BETA-OHASE_1, BETA-OHASE_2
* beta-ring hydroxylase (LUT5, CYP97A3, K15747): Arabidopsis CYP97A3
* beta-carotene 3-hydroxylase (CYP175A, K22492)
* beta-carotene 4-ketolase/3-hydroxylase (CRTS, ASY, K23037)

[Comment]
* the second step of two-step reaction (see R09747, R07558+R07559)

[Cross-references]
* RHEA: 30330
